Floctafenine (JAN/USAN/INN)
KEGG drug D01267
Also called: Idarac (TN)

Properties
Formula: C20H17F3N2O4
Exact mass: 406.1140
Mol weight: 406.35

Efficacy
Analgesic

Interactions
DDI search

Class
Anti-inflammatory
DG01504  Nonsteroidal anti-inflammatory drug (NSAID)
DG01911  Anti-inflammatory drug, fenamic acid derivatives

Classification
Anatomical Therapeutic Chemical (ATC) classification > N NERVOUS SYSTEM > N02 ANALGESICS > N02B OTHER ANALGESICS AND ANTIPYRETICS > N02BG Other analgesics and antipyretics > N02BG04 Floctafenine
Drug groups > Anti-inflammatory > DG01504  Nonsteroidal anti-inflammatory drug (NSAID) > DG01911  Anti-inflammatory drug, fenamic acid derivatives

Comment
Fenamic acid derivative
ATC code: N02BG04

Cross-references
CAS: 23779-99-9
PubChem: 7848330
LigandBox: D01267
NIKKAJI: J20.331I
